Organism: Saccharomyces cerevisiae S288C
Source: Saccharomyces Genome Database

Repressed targets (3):
- FZO1 (YBR179C), mitofusin: Western blot
- CPS1 (YJL172W), Gly-Xaa carboxypeptidase: Western blot
- ARR3 (YPR201W), Arr3p: Western blot

Targets with no stated sign (1):
- MCA1 (YOR197W), Ca(2+)-dependent cysteine protease MCA1: co-immunoprecipitation

Regulator: RSP5
Regulator gene: YER125W, NEDD4 family E3 ubiquitin-protein ligase
